# Wieacker-Wolff syndrome
KEGG disease H02268
Category: Musculoskeletal disease

Wieacker-Wolff syndrome (WRWF) is a rare X-linked disorder characterized by congenital contractures of the feet at birth, muscle atrophy, dyspraxia of the eye, face, and tongue muscles, and mental retardation. WRWF is caused by mutations in the ZC4H2 gene, that is involved in human brain development.

Genes
* ZC4H2 (zinc finger C4H2-type containing)

Classification
* Human diseases in ICD-11 classification > 20 Developmental anomalies > Multiple developmental anomalies or syndromes > LD26  Syndromes with limb anomalies as a major feature

Cross-references
* ICD-11: LD26.4Y
* MeSH: C536703
* OMIM: 314580

References
* Hirata H et al. ZC4H2 mutations are associated with arthrogryposis multiplex congenita and intellectual disability through impairment of central and peripheral synaptic plasticity. Am J Hum Genet 92:681-95 (2013) doi:10.1016/j.ajhg.2013.03.021
* Zanzottera C et al. ZC4H2 deletions can cause severe phenotype in female carriers. Am J Med Genet A 173:1358-1363 (2017) doi:10.1002/ajmg.a.38155
* Wieacker P et al. A new X-linked syndrome with muscle atrophy, congenital contractures, and oculomotor apraxia. Am J Med Genet 20:597-606 (1985) PMID:4039531
